Compound: Neuromedin C
KEGG compound C15866
Also called: Gastrin-releasing peptide-10

Properties
* Sequence: Gly Asn His Trp Ala Val Gly His Leu Met-NH2
* Type: Peptide
* Organism: Homo sapiens

Classification
* Bioactive peptides > Neuropeptides > Feeding-related peptide

Comment
* C-terminal decapeptide of Gastrin-releasing peptide

Cross-references
* CAS: 81608-30-2
* PubChem: 47205186
* ChEBI: 80140
* NIKKAJI: J366.834G
